Curated chemical-gene interactions, Comparative Toxicogenomics Database
Organism: Homo sapiens

The compound results in increased expression of mRNA:
- CYP1A1 (PMID 9860486)

Interactions in context:
- the compound binds to and results in increased activity of HTR1A protein (PMID 15482641)

Compound: N,N-dipropylcarboxamidotryptamine (MeSH C055895)
